Pathway figure: Selective Neuron Vulnerability in Common and Rare Diseases—Mitochondria in the Focus
Paper: Selective Neuron Vulnerability in Common and Rare Diseases—Mitochondria in the Focus. Thomas Paß, et al. Front Mol Biosci. 2021;8:676187. PMC8290884, F2
Possible Homo sapiens genes, matched automatically to the figure's text: LRRK2, MFN2, OPA1, PINK1, OPTN, MOS, GDAP1, VPS35
Possible Mus musculus genes, matched automatically to the figure's text: Reep1, Lrrk2, Pd, Ad, Mfn2, Opa1, Pink1, Optn, Mos, Gdap1, Vps35

Caption: Mitochondrial dynamics in common and rare neurodegenerative diseases. Mitochondrial fission is orchestrated by DRP1, which mutations have been linked to autosomal dominant encephalopathy and neonatal lethality caused by defective mitochondrial and peroxisomal fission. Mutations in REEP1 are associated with autosomal dominant Spastic Paraplegia Type 31 (SPG31) due to hyperphosphorylation of DRP1 causing increased mitochondrial fission. In contrast, SACSIN mutations lead to autosomal recessive Spastic Ataxia of Charlevoix-Saguenay (ARSACS) underlying reduced DRP1 recruitment to mitochondrial membranes and decreased fission. PD, HD and AD associated proteins LRKK2, mHTT and Aβ, respectively, have been reported to directly interact with DRP1 stimulating mitochondrial fission. Mitochondrial fusion is regulated by the OMM protein MFN2 and the inner mitochondrial membrane protein OPA1, whose mutations cause autosomal dominant Charcot-Marie-Tooth disease (CMT) and Optic atrophy (DOA), respectively. αSyn interacts with TOM20 which is accompanied with a lower mitochondrial fusion rate. Specific removal of mitochondria through mitophagy in neurons is controlled by PINK1 and Parkin, mutations of both being related to early juvenile recessive PD. PINK1 signalizes depolarized mitochondria by inducing recruitment of Parkin and starting a signaling cascade to remove defective mitochondria through autophagosome-lysosome degradation. Other receptors linked to recessive forms of ALS are the mitophagy specific adaptor protein OPTN and the general autophagy adaptor p62. CMT-related GDAP1 mediates contacts between mitochondria and lysosomes and is hence thought to be involved in mitochondrial removal as well. A higher specialized pathway to eliminate mitochondrial fragments is known to pursue the mitochondrial-derived vesicles (MDVs) trail, where VPS35, linked to dominant forms of PD, triggers the force to generate vesicles which eventually fuse with lysosomes.
